Organism: Homo sapiens
Category: Metabolite Pathway / Drug Action

Description
The rifampicin pathway describes the mechanism of action, metabolism, and resistance associated with one of the most important first-line drugs for tuberculosis treatment. Rifampicin exerts its antibacterial effect by binding to the β-subunit of the DNA-dependent RNA polymerase encoded by the rpoB gene in Mycobacterium tuberculosis, thereby blocking the initiation of RNA transcription and halting bacterial replication. After oral administration, rifampicin is absorbed in the intestine, widely distributed in body tissues, and accumulates in macrophages and granulomatous lesions where the pathogen resides. In the liver, it undergoes deacetylation to an active metabolite that continues to contribute to antibacterial activity. Resistance most commonly arises from mutations in the rpoB gene within the rifampicin resistance-determining region (RRDR), which alter the binding site and prevent effective drug-target interaction; additional mechanisms include efflux pump activation and reduced cell wall permeability. Clinically, rifampicin plays a central role in combination therapy, providing potent bactericidal and sterilizing activity that helps shorten treatment duration, though resistance remains a major obstacle in managing multidrug-resistant tuberculosis (MDR-TB).

Proteins
Caspase-1 (CASP1, P29466); Importin subunit beta-1 (KPNB1, Q14974); Toll-like receptor 2 (TLR2, O60603); Hepatocyte growth factor-regulated tyrosine kinase substrate (HGS, O14964); Dual specificity protein phosphatase 16 (DUSP16, Q9BY84); Nitric oxide synthase, inducible (NOS2, P35228); Phosphate-binding protein pstS; DNA-directed RNA polymerase subunit beta; Reductase; Transcriptional regulator; Nitric oxide synthase

Genes in the diagram
pstS1, MRC1, ptpA, rpoB, sapM, secA2, eccE3, eccD3, eccC3, eccB3, ahpC, KPNA1, eccB5, eccC5, eccD5, eccE5, aldR, esxA, esxG, esxH

Compounds and other labels in the diagram
1-Phosphatidyl-D-myo-inositol; Acetyl-CoA; Activation; Alcohol; Coenzyme A; Cumene hydroperoxide; Cuminyl alcohol; Elongation; Hydrogen Ion; Hydrogen phosphate; Inhibition; Macrophage; Nitric oxide; Oxygen; PIP(18:0/18:3(9Z,12Z,15Z)); Protein; Rifampin; transcriptional regulator; Water

References
PMID 31049868, PMID 39593272, PMID 21349098, PMID 23436998, PMID 11441107, PMID 16880211, PMID 19362712, PMID 9407053, PMID 9630564, PMID 10861283, PMID 14586399, PMID 11489891, PMID 11214970, PMID 7558036, PMID 7692964, PMID 7682706, PMID 7615630, PMID 7627554

Pathway: Rifampicin Action Pathway (SMP0718081)